MNXR154439: 1-acylglycerol-3-phosphateO-acyl transferase1(C16:0,C18:2)

Reaction: Lysophosphatidic acid(plasmodium,C16:0) + (9Z,12Z)-octadecadienoyl-CoA = Phosphatidic acid(plasmodium,C16:0,C18:2) + CoA
Not balanced or not checked.
Compounds:
- Lysophosphatidic acid(plasmodium,C16:0) (MNXM1092556; biggM:alpa_pf_16_0)
- (9Z,12Z)-octadecadienoyl-CoA (MNXM735506; chebi:57383), C39H62N7O17P3S, charge -4, SMILES CCCCC/C=C\C/C=C\CCCCCCCC(=O)SCCNC(=O)CCNC(=O)[C@H](O)C(C)(C)COP(=O)([O-])OP(=O)([O-])OC[C@H]1O[C@@H](N2C=NC3=C2N=CN=C3N)[C@H](O)[C@@H]1OP(=O)([O-])[O-]
- Phosphatidic acid(plasmodium,C16:0,C18:2) (MNXM1093598; biggM:pa_pf_16_0_18_2)
- CoA (MNXM727276; chebi:57287), C21H32N7O16P3S, charge -4, SMILES CC(C)(COP(=O)([O-])OP(=O)([O-])OC[C@H]1O[C@@H](N2C=NC3=C2N=CN=C3N)[C@H](O)[C@@H]1OP(=O)([O-])[O-])[C@@H](O)C(=O)NCCC(=O)NCCS

The same reaction in each source database:
- BiGG AGPAT1_16_0_18_7 (1-acylglycerol-3-phosphateO-acyl transferase1(C16:0,C18:2)): Coenzyme A + Phosphatidic acid(plasmodium,C16:0,C18:2) = Linoleic coenzyme A + Lysophosphatidic acid(plasmodium,C16:0)
